EC 1.1.3.40: D-mannitol oxidase

Other names: D-arabinitol oxidase; D-arabitol oxidase; mannitol oxidase
Class: Oxidoreductases (EC 1.-.-.-) > Acting on the CH-OH group of donors (EC 1.1.-.-) > With oxygen as acceptor (EC 1.1.3.-)
Reaction catalysed:
- D-mannitol + O2 = D-mannose + H2O2
Rhea reactions: D-mannitol + O2 = D-mannose + H2O2 (RHEA:18513); D-sorbitol + O2 = D-sorbopyranose + H2O2 (RHEA:59772); D-arabinitol + O2 = D-arabinose + H2O2 (RHEA:59776)
Comments:
- Also catalyzes the oxidation of D-arabinitol and, to a lesser extent, D-glucitol (sorbitol), whereas L-arabinitol is not a good substrate.
- The enzyme from the snails Helix aspersa and Arion ater is found in a specialized tubular organelle that has been termed the mannosome.
